Organism: Gossypium hirsutum
Source: GreenCells
Tissue: ovule

Markers from single-cell data (mRNA) (1427):
- evm.TU.Gh_D01G1853
- evm.TU.Gh_A11G2914
- evm.TU.Gh_A01G0046
- evm.TU.Gh_A04G0265
- evm.TU.Gh_D10G1248
- evm.TU.Gh_D01G0047
- evm.TU.Gh_D11G3300
- evm.TU.Gh_D04G0445
- evm.TU.Gh_D05G3434
- evm.TU.Gh_D09G0530
- evm.TU.Gh_A05G0073
- evm.TU.Gh_A09G0534
- evm.TU.Gh_D06G0041
- evm.TU.Gh_D04G1926
- evm.TU.Gh_D08G1902
- evm.TU.Gh_D10G1431
- evm.TU.Gh_D02G0304
- evm.TU.Gh_D05G0131
- evm.TU.Gh_D11G1468
- evm.TU.Gh_D10G1429
- evm.TU.Gh_A08G1593
- evm.TU.Gh_A02G0236
- evm.TU.Gh_A08G0518
- evm.TU.Gh_D12G0566
- evm.TU.Gh_D04G1332
- evm.TU.Gh_D13G0211
- evm.TU.Gh_D09G0145
- evm.TU.Gh_A05G1647
- evm.TU.Gh_D07G1197
- evm.TU.Gh_D05G0718
- evm.TU.Gh_D05G1836
- evm.TU.Gh_A10G1660
- evm.TU.Gh_D10G1918
- evm.TU.Gh_D04G0335
- evm.TU.Gh_A05G0660
- evm.TU.Gh_A10G1331
- evm.TU.Gh_D05G0805
- evm.TU.Gh_D08G2071
- evm.TU.Gh_A05G1329
- evm.TU.Gh_D11G3426
- evm.TU.Gh_A05G3272
- evm.TU.Gh_D13G1893
- evm.TU.Gh_A08G1721
- evm.TU.Gh_A01G0274
- evm.TU.Gh_D10G1143
- evm.TU.Gh_A10G2324
- evm.TU.Gh_A13G1555
- evm.TU.Gh_D04G1574
- evm.TU.Gh_D09G2051
- evm.TU.Gh_D01G0286
- evm.TU.Gh_D03G0457
- evm.TU.Gh_D03G1138
- evm.TU.Gh_A13G1570
- evm.TU.Gh_D06G0296
- evm.TU.Gh_D04G0942
- evm.TU.Gh_A07G2241
- evm.TU.Gh_Sca034072G01
- evm.TU.Gh_A08G0877
- evm.TU.Gh_A05G1394
- evm.TU.Gh_D08G2174
- evm.TU.Gh_D08G1067
- evm.TU.Gh_D02G1620
- evm.TU.Gh_D08G0148
- evm.TU.Gh_D11G1775
- evm.TU.Gh_A05G3577
- evm.TU.Gh_D11G3073
- evm.TU.Gh_A07G0438
- evm.TU.Gh_D05G0987
- evm.TU.Gh_D05G1668
- evm.TU.Gh_A05G1497
- evm.TU.Gh_D08G0037
- evm.TU.Gh_D13G2254
- evm.TU.Gh_A13G1866
- evm.TU.Gh_D09G0853
- evm.TU.Gh_A08G2544
- evm.TU.Gh_D08G0034
- evm.TU.Gh_A09G2489
- evm.TU.Gh_A13G1985
- evm.TU.Gh_D08G0035
- evm.TU.Gh_A07G1961
- evm.TU.Gh_A08G2543
- evm.TU.Gh_A09G2488
- evm.TU.Gh_D09G0854
- evm.TU.Gh_D11G0232
- evm.TU.Gh_D05G0161
- evm.TU.Gh_A05G0098
- evm.TU.Gh_A11G0218
- evm.TU.Gh_A08G1647
- evm.TU.Gh_D08G2487
- evm.TU.Gh_D08G1979
- evm.TU.Gh_D13G2384
- evm.TU.Gh_D10G0498
- evm.TU.Gh_A10G0474
- evm.TU.Gh_A05G0717
- evm.TU.Gh_A08G2115
- evm.TU.Gh_D05G0853
- evm.TU.Gh_A09G0836
- evm.TU.Gh_A08G2548
- evm.TU.Gh_D03G1234
- evm.TU.Gh_A10G0779
- evm.TU.Gh_D13G1403
- evm.TU.Gh_A01G1890
- evm.TU.Gh_D03G1267
- evm.TU.Gh_A08G2114
- evm.TU.Gh_D08G2486
- evm.TU.Gh_A08G2531
- evm.TU.Gh_D03G0360
- evm.TU.Gh_A06G1225
- evm.TU.Gh_A08G0014
- evm.TU.Gh_A08G2542
- evm.TU.Gh_A08G0649
- evm.TU.Gh_D08G0021
- evm.TU.Gh_A13G1990
- evm.TU.Gh_D08G0051
- evm.TU.Gh_A03G0310
- evm.TU.Gh_A02G1361
- evm.TU.Gh_Sca004932G05
- evm.TU.Gh_D08G0751
- evm.TU.Gh_D08G0048
- evm.TU.Gh_A07G0876
- evm.TU.Gh_D11G1312
- evm.TU.Gh_D01G0018
- evm.TU.Gh_D05G3511
- evm.TU.Gh_A08G2533
- evm.TU.Gh_D13G2387
- evm.TU.Gh_A03G0337
- evm.TU.Gh_A03G1585
- evm.TU.Gh_D13G0513
- evm.TU.Gh_A04G0895
- evm.TU.Gh_A01G1367
- evm.TU.Gh_D09G0075
- evm.TU.Gh_D04G1399
- evm.TU.Gh_A01G2133
- evm.TU.Gh_A01G2132
- evm.TU.Gh_A03G1988
- evm.TU.Gh_D02G0560
- evm.TU.Gh_D05G3456
- evm.TU.Gh_D13G2156
- evm.TU.Gh_D05G3661
- evm.TU.Gh_D05G3504
- evm.TU.Gh_A04G0777
- evm.TU.Gh_A01G0555
- evm.TU.Gh_Sca010391G01
- evm.TU.Gh_A09G0895
- evm.TU.Gh_A04G0066
- evm.TU.Gh_D13G0511
- evm.TU.Gh_D01G2189
- evm.TU.Gh_A11G3008
- evm.TU.Gh_A01G1931
- evm.TU.Gh_D07G1002
- evm.TU.Gh_A13G0614
- evm.TU.Gh_D03G1321
- evm.TU.Gh_D13G2157
- evm.TU.Gh_A13G1972
- evm.TU.Gh_A12G1448
- evm.TU.Gh_D07G1003
- evm.TU.Gh_D10G1752
- evm.TU.Gh_D12G2230
- evm.TU.Gh_A02G0277
- evm.TU.Gh_A12G2052
- evm.TU.Gh_A10G1512
- evm.TU.Gh_D09G0472
- evm.TU.Gh_A12G0077
- evm.TU.Gh_D08G2391
- evm.TU.Gh_D12G1564
- evm.TU.Gh_D06G1898
- evm.TU.Gh_D10G1761
- evm.TU.Gh_D09G1520
- evm.TU.Gh_D01G1986
- evm.TU.Gh_A01G1737
- evm.TU.Gh_A12G1327
- evm.TU.Gh_A13G2343
- evm.TU.Gh_A03G0248
- evm.TU.Gh_A10G0361
- evm.TU.Gh_D13G1747
- evm.TU.Gh_D08G2273
- evm.TU.Gh_A03G1497
- evm.TU.Gh_A12G1076
- evm.TU.Gh_D05G2983
- evm.TU.Gh_A12G0549
- evm.TU.Gh_A09G1509
- evm.TU.Gh_A04G0198
- evm.TU.Gh_A13G0197
- evm.TU.Gh_A07G1614
- evm.TU.Gh_D01G0799
- evm.TU.Gh_A03G1184
- evm.TU.Gh_A06G1066
- evm.TU.Gh_A07G1045
- evm.TU.Gh_A07G2273
- evm.TU.Gh_D02G0857
- evm.TU.Gh_D11G0029
- evm.TU.Gh_A04G0213
- evm.TU.Gh_D02G0898
- evm.TU.Gh_D12G0631
- evm.TU.Gh_A02G0841
- evm.TU.Gh_A13G0123
- evm.TU.Gh_A13G0294
- evm.TU.Gh_D06G0399
- evm.TU.Gh_A02G0805
- evm.TU.Gh_D13G2550
- evm.TU.Gh_A06G0367
- evm.TU.Gh_A08G0826
- evm.TU.Gh_D06G0518
- evm.TU.Gh_D06G2239
- evm.TU.Gh_D12G1162
- evm.TU.Gh_D12G1686
- evm.TU.Gh_D02G0891
- evm.TU.Gh_D08G2293
- evm.TU.Gh_A12G1574
- evm.TU.Gh_D13G2340
- evm.TU.Gh_D01G0474
- evm.TU.Gh_A13G1945
- evm.TU.Gh_A07G2031
- evm.TU.Gh_D11G1548
- evm.TU.Gh_A07G1877
- evm.TU.Gh_D06G0982
- evm.TU.Gh_A01G1605
- evm.TU.Gh_A08G1909
- evm.TU.Gh_A09G0486
- evm.TU.Gh_D04G1458
- evm.TU.Gh_D06G1600
- evm.TU.Gh_A05G2809
- evm.TU.Gh_D07G1482
- evm.TU.Gh_A05G1424
- evm.TU.Gh_D08G2224
- evm.TU.Gh_A11G0009
- evm.TU.Gh_A03G0003
- evm.TU.Gh_D13G2057
- evm.TU.Gh_A12G2219
- evm.TU.Gh_A05G4016
- evm.TU.Gh_A03G0296
- evm.TU.Gh_D05G0036
- evm.TU.Gh_A04G0108
- evm.TU.Gh_A05G3064
- evm.TU.Gh_D09G1913
- evm.TU.Gh_A11G3089
- evm.TU.Gh_D13G1874
- evm.TU.Gh_D08G0973
- evm.TU.Gh_D08G1187
- evm.TU.Gh_D10G0369
- evm.TU.Gh_A05G0016
- evm.TU.Gh_D09G2167
- evm.TU.Gh_D10G2400
- evm.TU.Gh_D08G1846
- evm.TU.Gh_D05G0356
- evm.TU.Gh_A06G0873
- evm.TU.Gh_D05G1685
- evm.TU.Gh_D12G2725
- evm.TU.Gh_A01G0588
- evm.TU.Gh_D04G1051
- evm.TU.Gh_A06G1276
- evm.TU.Gh_A10G1667
- evm.TU.Gh_D10G0126
- evm.TU.Gh_A01G1361
- evm.TU.Gh_A10G1726
- evm.TU.Gh_A07G0039
- evm.TU.Gh_D05G3462
- evm.TU.Gh_A03G1162
- evm.TU.Gh_D12G0523
- evm.TU.Gh_D01G1605
- evm.TU.Gh_A09G1791
- evm.TU.Gh_A03G1432
- evm.TU.Gh_A03G0461
- evm.TU.Gh_A07G0774
- evm.TU.Gh_D09G2041
- evm.TU.Gh_D10G1925
- evm.TU.Gh_A04G0832
- evm.TU.Gh_D07G2091
- evm.TU.Gh_D06G2371
- evm.TU.Gh_A12G2327
- evm.TU.Gh_A07G1639
- evm.TU.Gh_D07G1624
- evm.TU.Gh_D10G2567
- evm.TU.Gh_A10G1672
- evm.TU.Gh_D09G0640
- evm.TU.Gh_D06G0032
- evm.TU.Gh_A04G0928
- evm.TU.Gh_D02G2031
- evm.TU.Gh_D08G1701
- evm.TU.Gh_D08G0712
- evm.TU.Gh_A03G2169
- evm.TU.Gh_D13G1819
- evm.TU.Gh_D03G0469
- evm.TU.Gh_D05G1596
- evm.TU.Gh_A08G2151
- evm.TU.Gh_A03G1617
- evm.TU.Gh_D04G1642
- evm.TU.Gh_D12G2642
- evm.TU.Gh_A11G2439
- evm.TU.Gh_A11G2808
- evm.TU.Gh_D01G2080
- evm.TU.Gh_A11G2718
- evm.TU.Gh_D11G0963
- evm.TU.Gh_A08G1504
- evm.TU.Gh_D05G3193
- evm.TU.Gh_A05G0266
- evm.TU.Gh_A13G0121
- evm.TU.Gh_A04G0428
- evm.TU.Gh_D07G0734
- evm.TU.Gh_A05G1067
- evm.TU.Gh_D11G2647
- evm.TU.Gh_D13G2344
- evm.TU.Gh_D13G2458
- evm.TU.Gh_A10G2153
- evm.TU.Gh_A01G1820
- evm.TU.Gh_A12G0511
- evm.TU.Gh_A11G0809
- evm.TU.Gh_D05G0842
- evm.TU.Gh_A05G3954
- evm.TU.Gh_D06G0940
- evm.TU.Gh_D05G2308
- evm.TU.Gh_D05G0363
- evm.TU.Gh_D02G1097
- evm.TU.Gh_A02G0714
- evm.TU.Gh_A12G2269
- evm.TU.Gh_A07G0687
- evm.TU.Gh_D08G0609
- evm.TU.Gh_A04G1063
- evm.TU.Gh_A11G1459
- evm.TU.Gh_D09G1613
- evm.TU.Gh_A12G2239
- evm.TU.Gh_A05G3491
- evm.TU.Gh_A03G0250
- evm.TU.Gh_A13G2057
- evm.TU.Gh_A10G1590
- evm.TU.Gh_A06G1450
- evm.TU.Gh_A05G1924
- evm.TU.Gh_D03G0408
- evm.TU.Gh_A09G0789
- evm.TU.Gh_A01G1406
- evm.TU.Gh_A10G0120
- evm.TU.Gh_A02G1268
- evm.TU.Gh_D07G0823
- evm.TU.Gh_A01G1684
- evm.TU.Gh_A08G1406
- evm.TU.Gh_D01G1648
- evm.TU.Gh_D02G1225
- evm.TU.Gh_D09G0792
- evm.TU.Gh_D10G1869
- evm.TU.Gh_A07G1653
- evm.TU.Gh_A09G0154
- evm.TU.Gh_D08G0952
- evm.TU.Gh_D08G1970
- evm.TU.Gh_D11G2757
- evm.TU.Gh_A01G0838
- evm.TU.Gh_D13G0137
- evm.TU.Gh_A04G1334
- evm.TU.Gh_A10G0147
- evm.TU.Gh_A09G2394
- evm.TU.Gh_A06G2083
- evm.TU.Gh_D01G1933
- evm.TU.Gh_A09G2243
- evm.TU.Gh_A01G1839
- evm.TU.Gh_A01G0010
- evm.TU.Gh_A07G0082
- evm.TU.Gh_D09G1401
- evm.TU.Gh_D05G2157
- evm.TU.Gh_A01G0646
- evm.TU.Gh_A13G1450
- evm.TU.Gh_A02G0894
- evm.TU.Gh_D03G0066
- evm.TU.Gh_D02G2146
- evm.TU.Gh_A12G2406
- evm.TU.Gh_A05G0588
- evm.TU.Gh_D10G1401
- evm.TU.Gh_A07G0468
- evm.TU.Gh_A09G0883
- evm.TU.Gh_A09G2511
- evm.TU.Gh_D09G0521
- evm.TU.Gh_A13G1539
- evm.TU.Gh_A04G0836
- evm.TU.Gh_D07G2232
- evm.TU.Gh_A11G0104
- evm.TU.Gh_A09G0153
- evm.TU.Gh_D06G1020
- evm.TU.Gh_D01G0665
- evm.TU.Gh_D12G2419
- evm.TU.Gh_A02G1336
- evm.TU.Gh_A03G2176
- evm.TU.Gh_A09G1397
- evm.TU.Gh_A09G2147
- evm.TU.Gh_D11G3229
- evm.TU.Gh_D13G1943
- evm.TU.Gh_D07G2181
- evm.TU.Gh_D11G1615
- evm.TU.Gh_A01G1995
- evm.TU.Gh_A12G0004
- evm.TU.Gh_D05G0034
- evm.TU.Gh_A12G0960
- evm.TU.Gh_A08G0945
- evm.TU.Gh_D12G0013
- evm.TU.Gh_D04G0145
- evm.TU.Gh_A01G1959
- evm.TU.Gh_D04G1078
- evm.TU.Gh_D12G1886
- evm.TU.Gh_A05G2336
- evm.TU.Gh_A07G0610
- evm.TU.Gh_D01G0592
- evm.TU.Gh_D12G2630
- evm.TU.Gh_A04G1281
- evm.TU.Gh_Sca159309G01
- evm.TU.Gh_D09G2089
- evm.TU.Gh_A11G2719
- evm.TU.Gh_A01G1913
- evm.TU.Gh_A10G1104
- evm.TU.Gh_D02G1913
- evm.TU.Gh_D02G0584
- evm.TU.Gh_D01G1202
- evm.TU.Gh_D01G2255
- evm.TU.Gh_Sca006745G03
- evm.TU.Gh_D03G1245
- evm.TU.Gh_A03G0803
- evm.TU.Gh_D01G0009
- evm.TU.Gh_D08G1325
- evm.TU.Gh_D02G0995
- evm.TU.Gh_D04G1908
- evm.TU.Gh_D06G0812
- evm.TU.Gh_A01G0869
- evm.TU.Gh_D13G0639
- evm.TU.Gh_D03G1233
- evm.TU.Gh_D08G0804
- evm.TU.Gh_D11G0604
- evm.TU.Gh_A05G4018
- evm.TU.Gh_Sca007080G01
- evm.TU.Gh_A05G3446
- evm.TU.Gh_D11G1706
- evm.TU.Gh_D13G0862
- evm.TU.Gh_A09G1381
- evm.TU.Gh_A05G1604
- evm.TU.Gh_D05G0282
- evm.TU.Gh_A11G0043
- evm.TU.Gh_A10G1593
- evm.TU.Gh_A10G0358
- evm.TU.Gh_A05G3267
- evm.TU.Gh_A05G3030
- evm.TU.Gh_A01G0019
- evm.TU.Gh_D07G0301
- evm.TU.Gh_D02G0949
- evm.TU.Gh_D01G2191
- evm.TU.Gh_D01G1981
- evm.TU.Gh_D03G0916
- evm.TU.Gh_D01G0864
- evm.TU.Gh_A05G3937
- evm.TU.Gh_D11G0245
- evm.TU.Gh_A08G0219
- evm.TU.Gh_A06G0707
- evm.TU.Gh_A01G1733
- evm.TU.Gh_A03G0332
- evm.TU.Gh_A08G0237
- evm.TU.Gh_A08G1046
- evm.TU.Gh_D11G0119
- evm.TU.Gh_D10G0384
- evm.TU.Gh_D11G1816
- evm.TU.Gh_A01G2033
- evm.TU.Gh_D12G2704
- evm.TU.Gh_D06G0698
- evm.TU.Gh_D05G3848
- evm.TU.Gh_A10G0423
- evm.TU.Gh_A10G1521
- evm.TU.Gh_D13G0923
- evm.TU.Gh_A06G1586
- evm.TU.Gh_A01G0741
- evm.TU.Gh_D03G1018
- evm.TU.Gh_D07G0676
- evm.TU.Gh_D13G2390
- evm.TU.Gh_D10G2152
- evm.TU.Gh_A03G0999
- evm.TU.Gh_A01G1792
- evm.TU.Gh_D10G0150
- evm.TU.Gh_A09G1010
- evm.TU.Gh_D10G1153
- evm.TU.Gh_D04G0204
- evm.TU.Gh_A08G0232
- evm.TU.Gh_D07G2235
- evm.TU.Gh_A08G1267
- evm.TU.Gh_D08G1758
- evm.TU.Gh_D08G2410
- evm.TU.Gh_D13G0006
- evm.TU.Gh_A07G0631
- evm.TU.Gh_A03G0394
- evm.TU.Gh_D11G0947
- evm.TU.Gh_D07G2136
- evm.TU.Gh_A05G1524
- evm.TU.Gh_D06G1289
- evm.TU.Gh_A08G0971
- evm.TU.Gh_A11G0888
- evm.TU.Gh_A09G1394
- evm.TU.Gh_A11G2691
- evm.TU.Gh_A11G1308
- evm.TU.Gh_A11G0231
- evm.TU.Gh_A06G1307
- evm.TU.Gh_D11G3257
- evm.TU.Gh_D05G2598
- evm.TU.Gh_A09G2480
- evm.TU.Gh_A03G1724
- evm.TU.Gh_D05G0457
- evm.TU.Gh_D02G0438
- evm.TU.Gh_D02G0830
- evm.TU.Gh_D08G0396
- evm.TU.Gh_A03G0244
- evm.TU.Gh_A07G1683
- evm.TU.Gh_A13G0951
- evm.TU.Gh_D12G1171
- evm.TU.Gh_D07G1814
- evm.TU.Gh_D05G1695
- evm.TU.Gh_D02G1112
- evm.TU.Gh_A03G0569
- evm.TU.Gh_D13G0615
- evm.TU.Gh_A12G0417
- evm.TU.Gh_D03G0848
- evm.TU.Gh_A10G1719
- evm.TU.Gh_D05G2691
- evm.TU.Gh_A10G0871
- evm.TU.Gh_A06G0183
- evm.TU.Gh_D05G2644
- evm.TU.Gh_D08G1188
- evm.TU.Gh_D10G1850
- evm.TU.Gh_D01G2033
- evm.TU.Gh_A03G0386
- evm.TU.Gh_A12G0885
- evm.TU.Gh_A07G0751
- evm.TU.Gh_A09G0331
- evm.TU.Gh_D08G1630
- evm.TU.Gh_A04G0630
- evm.TU.Gh_A09G1953
- evm.TU.Gh_A05G3394
- evm.TU.Gh_A09G0905
- evm.TU.Gh_D08G2518
- evm.TU.Gh_D07G1852
- evm.TU.Gh_A08G1462
- evm.TU.Gh_A05G3925
- evm.TU.Gh_A10G1684
- evm.TU.Gh_D07G0701
- evm.TU.Gh_D10G1772
- evm.TU.Gh_D08G0299
- evm.TU.Gh_D13G2501
- evm.TU.Gh_A11G2130
- evm.TU.Gh_A02G0937
- evm.TU.Gh_A03G0343
- evm.TU.Gh_D11G2438
- evm.TU.Gh_A08G1254
- evm.TU.Gh_D06G1635
- evm.TU.Gh_A13G0164
- evm.TU.Gh_D07G1865
- evm.TU.Gh_A11G3118
- evm.TU.Gh_A08G0303
- evm.TU.Gh_A13G2109
- evm.TU.Gh_D09G1036
- evm.TU.Gh_D03G1802
- evm.TU.Gh_A11G1078
- evm.TU.Gh_D02G0446
- evm.TU.Gh_D10G1712
- evm.TU.Gh_D02G2420
- evm.TU.Gh_D01G1244
- evm.TU.Gh_D08G1539
- evm.TU.Gh_D04G0190
- evm.TU.Gh_A06G1530
- evm.TU.Gh_D12G0969
- evm.TU.Gh_D11G0572
- evm.TU.Gh_A10G0483
- evm.TU.Gh_D03G0414
- evm.TU.Gh_D11G1120
- evm.TU.Gh_A01G1856
- evm.TU.Gh_A12G1102
- evm.TU.Gh_A07G0773
- evm.TU.Gh_D05G2865
- evm.TU.Gh_D02G1012
- evm.TU.Gh_A13G1624
- evm.TU.Gh_D04G1445
- evm.TU.Gh_A05G2976
- evm.TU.Gh_A02G0386
- evm.TU.Gh_Sca008743G01
- evm.TU.Gh_D01G0904
- evm.TU.Gh_A12G2238
- evm.TU.Gh_D08G0099
- evm.TU.Gh_D01G1177
- evm.TU.Gh_D08G1242
- evm.TU.Gh_A05G0403
- evm.TU.Gh_A01G2073
- evm.TU.Gh_D10G2417
- evm.TU.Gh_A11G0969
- evm.TU.Gh_D11G3051
- evm.TU.Gh_A05G0203
- evm.TU.Gh_A11G0822
- evm.TU.Gh_D09G2158
- evm.TU.Gh_A04G1047
- evm.TU.Gh_A09G2473
- evm.TU.Gh_D04G0341
- evm.TU.Gh_D10G2254
- evm.TU.Gh_A06G0616
- evm.TU.Gh_D11G1605
- evm.TU.Gh_A07G1326
- evm.TU.Gh_A11G1448
- evm.TU.Gh_A02G0482
- evm.TU.Gh_A12G0436
- evm.TU.Gh_A09G0879
- evm.TU.Gh_D07G2042
- evm.TU.Gh_D03G1326
- evm.TU.Gh_A06G0708
- evm.TU.Gh_A07G2165
- evm.TU.Gh_Sca006071G01
- evm.TU.Gh_D10G0954
- evm.TU.Gh_A01G1072
- evm.TU.Gh_D02G1891
- evm.TU.Gh_D13G1066
- evm.TU.Gh_D13G0182
- evm.TU.Gh_D12G1072
- evm.TU.Gh_D01G2043
- evm.TU.Gh_D01G0085
- evm.TU.Gh_D01G1546
- evm.TU.Gh_A08G0689
- evm.TU.Gh_D08G2533
- evm.TU.Gh_A06G1847
- evm.TU.Gh_A08G0211
- evm.TU.Gh_D05G1057
- evm.TU.Gh_A03G0509
- evm.TU.Gh_A09G0976
- evm.TU.Gh_D04G1785
- evm.TU.Gh_A09G0524
- evm.TU.Gh_D11G2745
- evm.TU.Gh_D01G0044
- evm.TU.Gh_A10G0382
- evm.TU.Gh_A13G0052
- evm.TU.Gh_A10G0416
- evm.TU.Gh_D05G3477
- evm.TU.Gh_A08G0516
- evm.TU.Gh_A02G0393
- evm.TU.Gh_D06G2337
- evm.TU.Gh_A05G0205
- evm.TU.Gh_D06G2158
- evm.TU.Gh_A10G1882
- evm.TU.Gh_A01G1126
- evm.TU.Gh_A06G0619
- evm.TU.Gh_A02G0520
- evm.TU.Gh_D06G1899
- evm.TU.Gh_A05G1225
- evm.TU.Gh_D13G1869
- evm.TU.Gh_D13G1063
- evm.TU.Gh_A09G0209
- evm.TU.Gh_D02G0037
- evm.TU.Gh_A11G1797
- evm.TU.Gh_D10G1490
- evm.TU.Gh_A02G0022
- evm.TU.Gh_A07G1886
- evm.TU.Gh_D13G1203
- evm.TU.Gh_A05G0890
- evm.TU.Gh_D02G2157
- evm.TU.Gh_A10G1483
- evm.TU.Gh_A08G2018
- evm.TU.Gh_A01G2139
- evm.TU.Gh_D10G0507
- evm.TU.Gh_D11G0353
- evm.TU.Gh_A13G2067
- evm.TU.Gh_D12G0491
- evm.TU.Gh_A09G2043
- evm.TU.Gh_D12G2114
- evm.TU.Gh_D12G0632
- evm.TU.Gh_A10G0894
- evm.TU.Gh_A11G1444
- evm.TU.Gh_A05G3893
- evm.TU.Gh_D12G0773
- evm.TU.Gh_D09G0198
- evm.TU.Gh_D11G1476
- evm.TU.Gh_A08G1859
- evm.TU.Gh_D05G0379
- evm.TU.Gh_A01G1656
- evm.TU.Gh_D06G0464
- evm.TU.Gh_D13G1363
- evm.TU.Gh_D13G0325
- evm.TU.Gh_D02G1002
- evm.TU.Gh_A07G1704
- evm.TU.Gh_D12G2381
- evm.TU.Gh_D05G2647
- evm.TU.Gh_A11G2039
- evm.TU.Gh_D09G0150
- evm.TU.Gh_D07G0501
- evm.TU.Gh_A01G1320
- evm.TU.Gh_A10G0716
- evm.TU.Gh_A04G0648
- evm.TU.Gh_D04G0107
- evm.TU.Gh_A04G1335
- evm.TU.Gh_D04G0044
- evm.TU.Gh_A09G0158
- evm.TU.Gh_D12G0467
- evm.TU.Gh_A12G1197
- evm.TU.Gh_D07G0894
- evm.TU.Gh_A05G0766
- evm.TU.Gh_A13G1909
- evm.TU.Gh_D04G0452
- evm.TU.Gh_A09G1339
- evm.TU.Gh_D06G0816
- evm.TU.Gh_A06G1247
- evm.TU.Gh_D07G2396
- evm.TU.Gh_A13G1892
- evm.TU.Gh_A11G0764
- evm.TU.Gh_D05G0280
- evm.TU.Gh_A13G1056
- evm.TU.Gh_D12G2626
- evm.TU.Gh_A09G1420
- evm.TU.Gh_A10G1907
- evm.TU.Gh_A02G1656
- evm.TU.Gh_A09G1210
- evm.TU.Gh_D05G0768
- evm.TU.Gh_A02G0048
- evm.TU.Gh_A13G0516
- evm.TU.Gh_A11G0215
- evm.TU.Gh_A01G1803
- evm.TU.Gh_A05G3103
- evm.TU.Gh_D11G0186
- evm.TU.Gh_A07G1224
- evm.TU.Gh_D04G0943
- evm.TU.Gh_D10G0661
- evm.TU.Gh_A04G0311
- evm.TU.Gh_A11G2595
- evm.TU.Gh_D02G2074
- evm.TU.Gh_D04G1453
- evm.TU.Gh_D04G0536
- evm.TU.Gh_A11G2333
- evm.TU.Gh_D01G1201
- evm.TU.Gh_D01G0882
- evm.TU.Gh_A12G1051
- evm.TU.Gh_D08G0031
- evm.TU.Gh_D05G0973
- evm.TU.Gh_D12G2109
- evm.TU.Gh_D09G1877
- evm.TU.Gh_A01G0378
- evm.TU.Gh_A09G2303
- evm.TU.Gh_D10G1142
- evm.TU.Gh_D12G1629
- evm.TU.Gh_A02G0785
- evm.TU.Gh_A08G1491
- evm.TU.Gh_D04G1388
- evm.TU.Gh_D02G0168
- evm.TU.Gh_D01G1505
- evm.TU.Gh_D08G2303
- evm.TU.Gh_D04G0580
- evm.TU.Gh_D06G0260
- evm.TU.Gh_D01G1810
- evm.TU.Gh_A10G2254
- evm.TU.Gh_D04G0047
- evm.TU.Gh_D09G1062
- evm.TU.Gh_D02G0834
- evm.TU.Gh_D10G0607
- evm.TU.Gh_D10G0552
- evm.TU.Gh_D06G2306
- evm.TU.Gh_D05G1514
- evm.TU.Gh_A06G1094
- evm.TU.Gh_A09G1148
- evm.TU.Gh_D06G0145
- evm.TU.Gh_A01G1563
- evm.TU.Gh_A12G2022
- evm.TU.Gh_D07G2462
- evm.TU.Gh_A09G1055
- evm.TU.Gh_A11G0653
- evm.TU.Gh_D01G1535
- evm.TU.Gh_A05G0507
- evm.TU.Gh_A05G1948
- evm.TU.Gh_A04G0886
- evm.TU.Gh_A11G0100
- evm.TU.Gh_D07G2461
- evm.TU.Gh_D11G1229
- evm.TU.Gh_A01G1283
- evm.TU.Gh_D13G0418
- evm.TU.Gh_D07G2463
- evm.TU.Gh_A11G1074
- evm.TU.Gh_D09G1281
- evm.TU.Gh_D12G2822
- evm.TU.Gh_D05G2177
- evm.TU.Gh_A08G1938
- evm.TU.Gh_A08G0688
- evm.TU.Gh_A13G0804
- evm.TU.Gh_A07G0985
- evm.TU.Gh_D08G0803
- evm.TU.Gh_D12G2200
- evm.TU.Gh_A13G1026
- evm.TU.Gh_A07G0991
- evm.TU.Gh_D09G1152
- evm.TU.Gh_D10G2041
- evm.TU.Gh_D07G2220
- evm.TU.Gh_A05G2947
- evm.TU.Gh_A07G0087
- evm.TU.Gh_A09G0437
- evm.TU.Gh_A02G1320
- evm.TU.Gh_A10G0567
- evm.TU.Gh_A05G1347
- evm.TU.Gh_D02G1621
- evm.TU.Gh_D02G2100
- evm.TU.Gh_Sca009545G02
- evm.TU.Gh_A08G0720
- evm.TU.Gh_A11G3262
- evm.TU.Gh_A13G1277
- evm.TU.Gh_A05G0988
- evm.TU.Gh_A07G1339
- evm.TU.Gh_A09G2267
- evm.TU.Gh_A07G0534
- evm.TU.Gh_D13G1458
- evm.TU.Gh_D10G0307
- evm.TU.Gh_D07G0603
- evm.TU.Gh_A07G1181
- evm.TU.Gh_D12G0346
- evm.TU.Gh_A12G1728
- evm.TU.Gh_A08G1568
- evm.TU.Gh_D08G2334
- evm.TU.Gh_A02G0225
- evm.TU.Gh_D05G1561
- evm.TU.Gh_A07G1999
- evm.TU.Gh_D01G0275
- evm.TU.Gh_A13G0821
- evm.TU.Gh_A10G1642
- evm.TU.Gh_D01G0790
- evm.TU.Gh_A13G1684
- evm.TU.Gh_D10G1895
- evm.TU.Gh_A13G0375
- evm.TU.Gh_D05G2596
- evm.TU.Gh_A02G1575
- evm.TU.Gh_D01G1269
- evm.TU.Gh_D12G2741
- evm.TU.Gh_D07G0096
- evm.TU.Gh_A08G0104
- evm.TU.Gh_A11G2865
- evm.TU.Gh_A07G1684
- evm.TU.Gh_A11G0042
- evm.TU.Gh_D04G0738
- evm.TU.Gh_A09G1579
- evm.TU.Gh_A12G0023
- evm.TU.Gh_A03G1240
- evm.TU.Gh_D09G1328
- evm.TU.Gh_A05G0905
- evm.TU.Gh_A09G0073
- evm.TU.Gh_A12G2684
- evm.TU.Gh_A11G2447
- evm.TU.Gh_D09G0449
- evm.TU.Gh_A10G0822
- evm.TU.Gh_A02G1616
- evm.TU.Gh_D12G2681
- evm.TU.Gh_A12G2400
- evm.TU.Gh_D10G2579
- evm.TU.Gh_A11G3130
- evm.TU.Gh_A11G1042
- evm.TU.Gh_A08G2365
- evm.TU.Gh_D09G2062
- evm.TU.Gh_D04G1110
- evm.TU.Gh_D04G1901
- evm.TU.Gh_D02G2248
- evm.TU.Gh_D01G1467
- evm.TU.Gh_D09G2117
- evm.TU.Gh_D12G0264
- evm.TU.Gh_D01G1048
- evm.TU.Gh_D12G1134
- evm.TU.Gh_D03G0876
- evm.TU.Gh_D06G1572
- evm.TU.Gh_D09G2438
- evm.TU.Gh_A08G0220
- evm.TU.Gh_D07G1793
- evm.TU.Gh_D07G1599
- evm.TU.Gh_A11G0789
- evm.TU.Gh_A01G1232
- evm.TU.Gh_A10G0603
- evm.TU.Gh_A08G2368
- evm.TU.Gh_D11G2765
- evm.TU.Gh_A12G1172
- evm.TU.Gh_D01G2097
- evm.TU.Gh_D10G2364
- evm.TU.Gh_D08G1998
- evm.TU.Gh_A05G2744
- evm.TU.Gh_D05G1744
- evm.TU.Gh_A09G0851
- evm.TU.Gh_D10G2422
- evm.TU.Gh_A08G0504
- evm.TU.Gh_A01G2143
- evm.TU.Gh_A08G0348
- evm.TU.Gh_A04G0977
- evm.TU.Gh_D01G2113
- evm.TU.Gh_D07G1519
- evm.TU.Gh_D13G0849
- evm.TU.Gh_D05G1246
- evm.TU.Gh_Sca009545G01
- evm.TU.Gh_A06G1669
- evm.TU.Gh_D09G1217
- evm.TU.Gh_D11G0440
- evm.TU.Gh_D13G0409
- evm.TU.Gh_A06G0426
- evm.TU.Gh_A12G1968
- evm.TU.Gh_D11G2575
- evm.TU.Gh_A13G0364
- evm.TU.Gh_D06G0179
- evm.TU.Gh_A02G1728
- evm.TU.Gh_D05G0817
- evm.TU.Gh_A11G1985
- evm.TU.Gh_D06G1344
- evm.TU.Gh_D11G2806
- evm.TU.Gh_D09G1236
- evm.TU.Gh_A01G0147
- evm.TU.Gh_D11G0919
- evm.TU.Gh_A10G0807
- evm.TU.Gh_A10G0476
- evm.TU.Gh_D11G0671
- evm.TU.Gh_D09G1216
- evm.TU.Gh_A11G1225
- evm.TU.Gh_A13G2167
- evm.TU.Gh_A12G1188
- evm.TU.Gh_A11G0334
- evm.TU.Gh_A13G0239
- evm.TU.Gh_D03G0828
- evm.TU.Gh_D13G0255
- evm.TU.Gh_A13G1144
- evm.TU.Gh_D02G0391
- evm.TU.Gh_D11G0390
- evm.TU.Gh_A01G0714
- evm.TU.Gh_D10G0649
- evm.TU.Gh_D05G2639
- evm.TU.Gh_D10G1050
- evm.TU.Gh_A09G1915
- evm.TU.Gh_A02G0326
- evm.TU.Gh_D08G1815
- evm.TU.Gh_A01G1125
- evm.TU.Gh_A04G0043
- evm.TU.Gh_D06G2044
- evm.TU.Gh_A04G0653
- evm.TU.Gh_D05G0798
- evm.TU.Gh_A03G0405
- evm.TU.Gh_D09G1769
- evm.TU.Gh_D04G1792
- evm.TU.Gh_A11G0621
- evm.TU.Gh_A11G1320
- evm.TU.Gh_D12G1342
- evm.TU.Gh_D13G2297
- evm.TU.Gh_D02G0467
- evm.TU.Gh_A10G2094
- evm.TU.Gh_A12G0415
- evm.TU.Gh_D12G2761
- evm.TU.Gh_D13G2029
- evm.TU.Gh_A10G0881
- evm.TU.Gh_D01G1905
- evm.TU.Gh_D04G1117
- evm.TU.Gh_A11G0248
- evm.TU.Gh_A07G0135
- evm.TU.Gh_A09G1289
- evm.TU.Gh_A08G0432
- evm.TU.Gh_A02G1166
- evm.TU.Gh_A07G2196
- evm.TU.Gh_D05G3680
- evm.TU.Gh_D13G1550
- evm.TU.Gh_A05G2897
- evm.TU.Gh_A04G0473
- evm.TU.Gh_D02G0538
- evm.TU.Gh_D08G0289
- evm.TU.Gh_D01G0678
- evm.TU.Gh_A11G0449
- evm.TU.Gh_D09G0416
- evm.TU.Gh_A05G0671
- evm.TU.Gh_D05G0819
- evm.TU.Gh_A03G1387
- evm.TU.Gh_A13G1317
- evm.TU.Gh_A09G0479
- evm.TU.Gh_A09G1609
- evm.TU.Gh_D02G0700
- evm.TU.Gh_A06G1157
- evm.TU.Gh_A07G0548
- evm.TU.Gh_A13G1535
- evm.TU.Gh_D13G1427
- evm.TU.Gh_A09G1232
- evm.TU.Gh_D11G2623
- evm.TU.Gh_A04G1274
- evm.TU.Gh_A13G1726
- evm.TU.Gh_D11G0069
- evm.TU.Gh_A10G1295
- evm.TU.Gh_D08G2617
- evm.TU.Gh_A11G1429
- evm.TU.Gh_D09G1125
- evm.TU.Gh_D04G0863
- evm.TU.Gh_A13G0897
- evm.TU.Gh_D01G2248
- evm.TU.Gh_D13G2073
- evm.TU.Gh_D02G2236
- evm.TU.Gh_D10G0380
- evm.TU.Gh_D08G1156
- evm.TU.Gh_A12G2124
- evm.TU.Gh_D11G3507
- evm.TU.Gh_A07G2230
- evm.TU.Gh_D13G1622
- evm.TU.Gh_D09G2112
- evm.TU.Gh_D08G2220
- evm.TU.Gh_D12G0410
- evm.TU.Gh_A05G0906
- evm.TU.Gh_A13G0170
- evm.TU.Gh_D08G0998
- evm.TU.Gh_A09G1211
- evm.TU.Gh_A12G1735
- evm.TU.Gh_A05G2374
- evm.TU.Gh_D08G0083
- evm.TU.Gh_A05G1290
- evm.TU.Gh_A04G0890
- evm.TU.Gh_A05G3070
- evm.TU.Gh_A08G0467
- evm.TU.Gh_A12G1219
- evm.TU.Gh_D08G1346
- evm.TU.Gh_A08G1348
- evm.TU.Gh_D08G0520
- evm.TU.Gh_A11G2485
- evm.TU.Gh_D05G0897
- evm.TU.Gh_A08G0042
- evm.TU.Gh_A04G1390
- evm.TU.Gh_A03G0466
- evm.TU.Gh_A11G1212
- evm.TU.Gh_A11G1951
- evm.TU.Gh_A08G1752
- evm.TU.Gh_A08G1748
- evm.TU.Gh_A04G1482
- evm.TU.Gh_D08G2361
- evm.TU.Gh_A11G1026
- evm.TU.Gh_D03G1778
- evm.TU.Gh_A03G0786
- evm.TU.Gh_D03G0872
- evm.TU.Gh_A01G1776
- evm.TU.Gh_A04G0084
- evm.TU.Gh_D11G1456
- evm.TU.Gh_D09G1428
- evm.TU.Gh_A02G0396
- evm.TU.Gh_D10G2045
- evm.TU.Gh_A09G1674
- evm.TU.Gh_D04G1521
- evm.TU.Gh_A10G0767
- evm.TU.Gh_D01G0146
- evm.TU.Gh_A01G1861
- evm.TU.Gh_D13G2138
- evm.TU.Gh_D08G0300
- evm.TU.Gh_A02G0414
- evm.TU.Gh_A05G3942
- evm.TU.Gh_D07G1628
- evm.TU.Gh_D05G3790
- evm.TU.Gh_A07G1079
- evm.TU.Gh_D10G2312
- evm.TU.Gh_D10G1244
- evm.TU.Gh_A05G2565
- evm.TU.Gh_A09G0939
- evm.TU.Gh_D09G0930
- evm.TU.Gh_D12G1870
- evm.TU.Gh_D07G0615
- evm.TU.Gh_A02G0344
- evm.TU.Gh_D07G2261
- evm.TU.Gh_A07G0817
- evm.TU.Gh_A09G1598
- evm.TU.Gh_A06G1581
- evm.TU.Gh_A09G1231
- evm.TU.Gh_A09G1657
- evm.TU.Gh_A09G1014
- evm.TU.Gh_D07G0493
- evm.TU.Gh_D13G1985
- evm.TU.Gh_D12G2452
- evm.TU.Gh_A09G2512
- evm.TU.Gh_A12G1633
- evm.TU.Gh_A02G0647
- evm.TU.Gh_A08G0947
- evm.TU.Gh_D07G0821
- evm.TU.Gh_A01G1042
- evm.TU.Gh_D09G0486
- evm.TU.Gh_D09G1678
- evm.TU.Gh_A13G1725
- evm.TU.Gh_D02G0691
- evm.TU.Gh_A02G1627
- evm.TU.Gh_A02G0077
- evm.TU.Gh_A07G1512
- evm.TU.Gh_D09G2275
- evm.TU.Gh_D13G1319
- evm.TU.Gh_D12G2147
- evm.TU.Gh_A03G1453
- evm.TU.Gh_D08G1542
- evm.TU.Gh_D13G0172
- evm.TU.Gh_D09G1295
- evm.TU.Gh_A08G2540
- evm.TU.Gh_A03G0626
- evm.TU.Gh_D04G0678
- evm.TU.Gh_A08G2101
- evm.TU.Gh_A05G1110
- evm.TU.Gh_A11G0586
- evm.TU.Gh_A10G1247
- evm.TU.Gh_A06G1495
- evm.TU.Gh_D08G2451
- evm.TU.Gh_D06G2308
- evm.TU.Gh_A04G1077
- evm.TU.Gh_A03G1654
- evm.TU.Gh_D03G0911
- evm.TU.Gh_D13G1183
- evm.TU.Gh_D08G1495
- evm.TU.Gh_D02G0243
- evm.TU.Gh_A09G0401
- evm.TU.Gh_A09G2003
- evm.TU.Gh_D08G0552
- evm.TU.Gh_D07G1716
- evm.TU.Gh_A01G0088
- evm.TU.Gh_A07G0335
- evm.TU.Gh_D07G0392
- evm.TU.Gh_A12G1933
- evm.TU.Gh_A11G1616
- evm.TU.Gh_A03G0604
- evm.TU.Gh_D03G0056
- evm.TU.Gh_A09G1318
- evm.TU.Gh_D11G0402
- evm.TU.Gh_A05G3476
- evm.TU.Gh_A10G1800
- evm.TU.Gh_A09G2188
- evm.TU.Gh_D07G1177
- evm.TU.Gh_D11G0262
- evm.TU.Gh_A13G0323
- evm.TU.Gh_A07G2271
- evm.TU.Gh_D09G1818
- evm.TU.Gh_A10G1276
- evm.TU.Gh_D07G0877
- evm.TU.Gh_D03G0257
- evm.TU.Gh_D13G0414
- evm.TU.Gh_D11G1602
- evm.TU.Gh_D07G0323
- evm.TU.Gh_D05G3681
- evm.TU.Gh_A07G0267
- evm.TU.Gh_A09G2325
- evm.TU.Gh_D09G2035
- evm.TU.Gh_A10G1289
- evm.TU.Gh_D07G2178
- evm.TU.Gh_D01G0732
- evm.TU.Gh_D10G1193
- evm.TU.Gh_A01G0813
- evm.TU.Gh_A11G2739
- evm.TU.Gh_D07G1216
- evm.TU.Gh_D12G1289
- evm.TU.Gh_D11G3079
- evm.TU.Gh_A05G0491
- evm.TU.Gh_D02G0086
- evm.TU.Gh_D11G1279
- evm.TU.Gh_A10G1970
- evm.TU.Gh_Sca005103G03
- evm.TU.Gh_A03G0396
- evm.TU.Gh_D11G3346
- evm.TU.Gh_A02G1198
- evm.TU.Gh_A04G0053
- evm.TU.Gh_A07G2249
- evm.TU.Gh_D13G1077
- evm.TU.Gh_D01G0840
- evm.TU.Gh_A09G1018
- evm.TU.Gh_A11G2727
- evm.TU.Gh_A13G1131
- evm.TU.Gh_D10G2253
- evm.TU.Gh_A10G0472
- evm.TU.Gh_D11G3135
- evm.TU.Gh_A08G1852
- evm.TU.Gh_D09G1534
- evm.TU.Gh_A07G1900
- evm.TU.Gh_D10G0458
- evm.TU.Gh_A10G0442
- evm.TU.Gh_D08G2019
- evm.TU.Gh_A01G1880
- evm.TU.Gh_D08G0033
- evm.TU.Gh_D03G1145
- evm.TU.Gh_A03G1544
- evm.TU.Gh_A03G0342
- evm.TU.Gh_D10G0981
- evm.TU.Gh_A03G1224
- evm.TU.Gh_A11G1574
- evm.TU.Gh_D13G1813
- evm.TU.Gh_D06G1544
- evm.TU.Gh_D01G2137
- evm.TU.Gh_A06G0683
- evm.TU.Gh_A06G0273
- evm.TU.Gh_D13G2389
- evm.TU.Gh_A05G0846
- evm.TU.Gh_D08G2213
- evm.TU.Gh_D10G0496
- evm.TU.Gh_A02G0873
- evm.TU.Gh_A10G0473
- evm.TU.Gh_A08G0011
- evm.TU.Gh_D10G0755
- evm.TU.Gh_D05G3891
- evm.TU.Gh_A13G1470
- evm.TU.Gh_A07G0385
- evm.TU.Gh_A10G0044
- evm.TU.Gh_A11G1173
- evm.TU.Gh_D07G0945
- evm.TU.Gh_D10G0497
- evm.TU.Gh_D07G2116
- evm.TU.Gh_A08G1671
- evm.TU.Gh_D02G2103
- evm.TU.Gh_D07G1034
- evm.TU.Gh_A12G2584
- evm.TU.Gh_D03G1238
- evm.TU.Gh_A10G0640
- evm.TU.Gh_D11G1792
- evm.TU.Gh_A10G0449
- evm.TU.Gh_A05G3695
- evm.TU.Gh_A07G0337
- evm.TU.Gh_D05G0686
- evm.TU.Gh_A09G0152
- evm.TU.Gh_A13G2000
- evm.TU.Gh_A08G0565
- evm.TU.Gh_D13G2399
- evm.TU.Gh_D09G0855
- evm.TU.Gh_D12G0690
- evm.TU.Gh_D01G2148
- evm.TU.Gh_A03G0403
- evm.TU.Gh_D08G0024
- evm.TU.Gh_D05G0945
- evm.TU.Gh_A02G1235
- evm.TU.Gh_A07G0955
- evm.TU.Gh_A11G1632
- evm.TU.Gh_D08G0660
- evm.TU.Gh_A08G0264
- evm.TU.Gh_D12G1336
- evm.TU.Gh_D11G1330
- evm.TU.Gh_D08G0251
- evm.TU.Gh_A05G1452
- evm.TU.Gh_A02G1234
- evm.TU.Gh_A04G0698
- evm.TU.Gh_A12G1481
- evm.TU.Gh_A13G1988
- evm.TU.Gh_A08G0172
- evm.TU.Gh_A05G0824
- evm.TU.Gh_D11G2674
- evm.TU.Gh_D08G2255
- evm.TU.Gh_A11G3171
- evm.TU.Gh_D02G0064
- evm.TU.Gh_D04G1392
- evm.TU.Gh_A03G1844
- evm.TU.Gh_D11G1469
- evm.TU.Gh_A04G1008
- evm.TU.Gh_A08G0380
- evm.TU.Gh_D12G1608
- evm.TU.Gh_A04G0054
- evm.TU.Gh_A08G1927
- evm.TU.Gh_D09G0556
- evm.TU.Gh_D09G1776
- evm.TU.Gh_D09G2342
- evm.TU.Gh_D03G1136
- evm.TU.Gh_A11G1156
- evm.TU.Gh_A05G2210
- evm.TU.Gh_A12G2469
- evm.TU.Gh_A09G0558
- evm.TU.Gh_A11G2730
- evm.TU.Gh_D11G0992
- evm.TU.Gh_A05G0873
- evm.TU.Gh_D05G0239
- evm.TU.Gh_Sca005098G02
- evm.TU.Gh_A07G1963
- evm.TU.Gh_D05G0957
- evm.TU.Gh_D05G1127
- evm.TU.Gh_D03G0371
- evm.TU.Gh_A08G1067
- evm.TU.Gh_D11G2814
- evm.TU.Gh_A05G0923
- evm.TU.Gh_D13G0139
- evm.TU.Gh_D07G1894
- evm.TU.Gh_A11G1158
- evm.TU.Gh_D01G0436
- evm.TU.Gh_A13G0739
- evm.TU.Gh_D13G2514
- evm.TU.Gh_A02G0051
- evm.TU.Gh_A09G0670
- evm.TU.Gh_D04G0765
- evm.TU.Gh_D05G1141
- evm.TU.Gh_D07G1895
- evm.TU.Gh_A03G1803
- evm.TU.Gh_A02G1666
- evm.TU.Gh_D11G2220
- evm.TU.Gh_D11G0152
- evm.TU.Gh_D05G0301
- evm.TU.Gh_A07G0763
- evm.TU.Gh_D12G2597
- evm.TU.Gh_D05G3295
- evm.TU.Gh_A09G0100
- evm.TU.Gh_A08G2077
- evm.TU.Gh_A10G0655
- evm.TU.Gh_D13G1459
- evm.TU.Gh_D07G1176
- evm.TU.Gh_D07G2093
- evm.TU.Gh_A12G2264
- evm.TU.Gh_A13G2099
- evm.TU.Gh_A05G2865
- evm.TU.Gh_D06G1890
- evm.TU.Gh_D09G0675
- evm.TU.Gh_D02G0973
- evm.TU.Gh_A09G2316
- evm.TU.Gh_A05G0710
- evm.TU.Gh_D13G0686
- evm.TU.Gh_D06G0894
- evm.TU.Gh_A08G1714
- evm.TU.Gh_A11G0138
- evm.TU.Gh_A05G0207
- evm.TU.Gh_A01G0233
- evm.TU.Gh_A11G2332
- evm.TU.Gh_A07G0536
- evm.TU.Gh_D10G2394
- evm.TU.Gh_A11G0086
- evm.TU.Gh_A10G1772
- evm.TU.Gh_D07G1138
- evm.TU.Gh_A10G0233
- evm.TU.Gh_D11G0090
- evm.TU.Gh_D07G2056
- evm.TU.Gh_A06G1130
- evm.TU.Gh_D03G0370
- evm.TU.Gh_D01G1640
- evm.TU.Gh_D08G2657
- evm.TU.Gh_D09G2204
- evm.TU.Gh_D07G0832
- evm.TU.Gh_A10G2264
- evm.TU.Gh_D03G0094
- evm.TU.Gh_D05G2776
- evm.TU.Gh_D02G0329
- evm.TU.Gh_D13G0496
- evm.TU.Gh_A01G0763
- evm.TU.Gh_A05G0334
- evm.TU.Gh_D11G0317
- evm.TU.Gh_D07G0995
- evm.TU.Gh_D01G1984
- evm.TU.Gh_A12G1784
- evm.TU.Gh_A11G1852
- evm.TU.Gh_Sca043669G01
- evm.TU.Gh_D07G0745
- evm.TU.Gh_D13G2117
- evm.TU.Gh_D12G2524
- evm.TU.Gh_A07G0511
- evm.TU.Gh_D05G3508
- evm.TU.Gh_D11G2156
- evm.TU.Gh_D01G0780
- evm.TU.Gh_A11G0686
- evm.TU.Gh_D01G1893
- evm.TU.Gh_D05G3656
- evm.TU.Gh_A04G0923
- evm.TU.Gh_D05G1894
- evm.TU.Gh_D09G0921
- evm.TU.Gh_A13G1133
- evm.TU.Gh_A01G1736
- evm.TU.Gh_D08G0472
- evm.TU.Gh_A06G1351
- evm.TU.Gh_D02G2387
- evm.TU.Gh_D05G1906
- evm.TU.Gh_A01G0629
- evm.TU.Gh_A05G2499
- evm.TU.Gh_D09G1546
- evm.TU.Gh_D07G0581
- evm.TU.Gh_D13G2154
- evm.TU.Gh_D11G2047
- evm.TU.Gh_D10G0907
- evm.TU.Gh_A05G2112
- evm.TU.Gh_A04G0743
- evm.TU.Gh_D10G1640
- evm.TU.Gh_D10G1762
- evm.TU.Gh_A10G0667
- evm.TU.Gh_A10G2292
- evm.TU.Gh_D12G1452
- evm.TU.Gh_D05G3614
- evm.TU.Gh_D05G3506
- evm.TU.Gh_A09G1283
- evm.TU.Gh_D13G0107
- evm.TU.Gh_Sca033082G01
- evm.TU.Gh_A05G1516
- evm.TU.Gh_D03G1322
- evm.TU.Gh_D09G0421
- evm.TU.Gh_A13G0092
- evm.TU.Gh_D08G2705
- evm.TU.Gh_D06G1685
- evm.TU.Gh_D01G0458
- evm.TU.Gh_D06G2096
- evm.TU.Gh_A08G1908
- evm.TU.Gh_D12G1364
- evm.TU.Gh_A09G2498
- evm.TU.Gh_A09G1053
- evm.TU.Gh_A08G1757
- evm.TU.Gh_A11G0580
- evm.TU.Gh_A08G0051
- evm.TU.Gh_D10G2032
- evm.TU.Gh_A08G1300
- evm.TU.Gh_D05G1687
- evm.TU.Gh_A08G1906
- evm.TU.Gh_D02G1965
- evm.TU.Gh_A08G1040
- evm.TU.Gh_D08G0092
- evm.TU.Gh_D08G1592
- evm.TU.Gh_D04G1596
- evm.TU.Gh_D03G1135
- evm.TU.Gh_D09G2122
- evm.TU.Gh_A13G0408
- evm.TU.Gh_A05G0305
- evm.TU.Gh_D02G2366
- evm.TU.Gh_A12G0850
- evm.TU.Gh_A01G1294
- evm.TU.Gh_D05G0816
- evm.TU.Gh_D09G2251
- evm.TU.Gh_D01G0553
- evm.TU.Gh_A13G1583
- evm.TU.Gh_A03G2154
- evm.TU.Gh_D06G1958
- evm.TU.Gh_A01G0825
- evm.TU.Gh_A07G2172
- evm.TU.Gh_A07G1906
- evm.TU.Gh_D01G2034
- evm.TU.Gh_D12G0929
- evm.TU.Gh_A09G2229
- evm.TU.Gh_A07G1172
- evm.TU.Gh_D06G0270
- evm.TU.Gh_A03G1495
- evm.TU.Gh_D05G0533
- evm.TU.Gh_A10G1534
- evm.TU.Gh_A02G1344
- evm.TU.Gh_A13G0433
- evm.TU.Gh_Sca005105G01
- evm.TU.Gh_D07G2251
- evm.TU.Gh_D01G0761
- evm.TU.Gh_A13G0371
- evm.TU.Gh_D13G0481
- evm.TU.Gh_A01G1793
- evm.TU.Gh_A12G2394
- evm.TU.Gh_A10G2217
- evm.TU.Gh_A13G0065
- evm.TU.Gh_A03G0309
- evm.TU.Gh_D05G3810
- evm.TU.Gh_D10G1906
- evm.TU.Gh_A13G1821
- evm.TU.Gh_D13G2294
- evm.TU.Gh_A01G1777
- evm.TU.Gh_A05G0669
- evm.TU.Gh_D04G1091
- evm.TU.Gh_D12G1199
- evm.TU.Gh_A01G0783
- evm.TU.Gh_A08G2397
- evm.TU.Gh_A08G0861
- evm.TU.Gh_A10G0979
- evm.TU.Gh_D04G1349
- evm.TU.Gh_D09G1511
- evm.TU.Gh_D07G0467

Cell type: Outer pigment layer, ovule
